A lipid-related gene of Arabidopsis thaliana (LIPID MAPS Proteome Database).

EC Number: 3.1.1.4
Summary: Encodes a secretory phospholipase A2 enzyme, which specifically hydrolyzes the sn-2 position of phospholipids. The enzyme has a preference towards linoleoyl acyl chain over palmitoyl acyl chain. It also has a slight preference for phosphatidylcholine over phosphatidylethanolamine.
Biophysicochemical Properties: Kinetic parameters: Vmax=15.3 umol/min/mg enzyme toward Dioleolyl- phosphoethanolamine (in the presence of 10 mM Calcium) {ECO:0000269 PubMed:17692835}; Vmax=9.9 umol/min/mg enzyme toward DOPG (in the presence of 10 mM Calcium) {ECO:0000269 PubMed:17692835}; Vmax=16.7 umol/min/mg enzyme toward Dioleolyl-phosphocholine (in the presence of 10 mM Calcium) {ECO:0000269 PubMed:17692835}; Vmax=19.5 umol/min/mg enzyme toward Dilinoleoyl-phosphocholine (in the presence of 10 mM Calcium) {ECO:0000269 PubMed:17692835}; Vmax=20.6 umol/min/mg enzyme toward Dipalmitoyl-phosphocholine (in the presence of 10 mM Calcium) {ECO:0000269 PubMed:17692835}; Vmax=27.3 umol/min/mg enzyme toward Dimyristoyl-phosphocholine (in the presence of 10 mM Calcium) {ECO:0000269 PubMed:17692835}; Vmax=29.3 umol/min/mg enzyme toward Dilauroyl-phosphocholine (in the presence of 10 mM Calcium) {ECO:0000269 PubMed:17692835}; Vmax=35.5 umol/min/mg enzyme toward Didecanoyl-phosphocholine (in the presence of 10 mM Calcium) {ECO:0000269 PubMed:17692835}; Vmax=14.4 umol/min/mg enzyme toward Dioctanoyl-phosphocholine (in the presence of 10 mM Calcium) {ECO:0000269 PubMed:17692835}; Vmax=5.9 umol/min/mg enzyme toward Diheptanoyl-phosphocholine (in the presence of 10 mM Calcium) {ECO:0000269 PubMed:17692835}; Vmax=1.1 umol/min/mg enzyme toward Dihexanoyl-phosphocholine (in the presence of 10 mM Calcium) {ECO:0000269 PubMed:17692835}; pH dependence: Optimum pH is 8.5-9. {ECO:0000269 PubMed:17692835}; Temperature dependence: Optimum temperature is 30-40 degrees Celsius. {ECO:0000269 PubMed:17692835};
Catalytic Activity: Phosphatidylcholine + H(2)O = 1- acylglycerophosphocholine + a carboxylate. {ECO:0000255 PROSITE- ProRule:PRU10035, ECO:0000269 PubMed:16140037}.
Cofactor: Name=Ca(2+); Xref=ChEBI:CHEBI:29108; Note=Binds 1 Ca(2+) ion per subunit.;
Function: PA2 catalyzes the calcium-dependent hydrolysis of the 2- acyl groups in 3-sn-phosphoglycerides. Releases lysophospholipids (LPLs) and free fatty acids (FFAs) from membrane phospholipids in response to hormones and other external stimuli. Modulates the trafficking of PIN proteins to the plasma membrane. {ECO:0000269 PubMed:16140037, ECO:0000269 PubMed:20525850}.
Similarity: Belongs to the phospholipase A2 family. {ECO:0000305}.
Subcellular Location: Secreted {ECO:0000250}. Golgi apparatus {ECO:0000269 PubMed:20525850}.
Tissue Specificity: Ubiquitous but expressed at a low level. {ECO:0000269 PubMed:15748654, ECO:0000269 PubMed:16140037}.
KEGG pathways: alpha-Linolenic acid metabolism; Arachidonic acid metabolism; Ether lipid metabolism; Linoleic acid metabolism
GO function: calcium ion binding (IEA); phospholipase A2 activity (IDA)
GO process: lipid catabolic process (IEA); phospholipid metabolic process (IEA)
GO component: extracellular region (IEA); Golgi apparatus (IDA); vacuole (TAS)
Domains: Phospholipase A2; Phospholipase A2 domain; Phospholipase A2, active site

Name of this entry: PLA2-ALPHA, phospholipase A2-alpha (Arabidopsis thaliana).